Organism: Salmonella choleraesuis (strain SC-B67)

Member: N-acetylmuramic acid 6-phosphate etherase, gene murQ (SCH_2566), UniProt Q57LE0, EC 4.2.1.126
  N-acetyl-D-muramate 6-phosphate + H2O = N-acetyl-D-glucosamine 6-phosphate + (R)-lactate [RHEA:26410]
  Function: Specifically catalyzes the cleavage of the D-lactyl ether substituent of MurNAc 6-phosphate, producing GlcNAc 6-phosphate and D-lactate. Together with AnmK, is also required for the utilization of anhydro-N-acetylmuramic acid (anhMurNAc) either imported from the medium or derived from its own cell wall murein, and thus plays a role in cell wall recycling.
  Evidence for the pathway: by sequence model

Pathway: N-acetylmuramate degradation (amino-sugar metabolism) in Salmonella choleraesuis (strain SC-B67).
